Butyrylthiocholine
Gallotia galloti, Comparative Toxicogenomics Database, MeSH D002092

Interactions in context:
- BCHE protein results in increased hydrolysis of Butyrylthiocholine (PMID 12558160)
- BCHE protein results in increased metabolism of Butyrylthiocholine (PMID 12389909)
